Pathway figure: Human Umbilical Cord Mesenchymal Stem Cell-Derived Extracellular Vesicles Carrying MicroRNA-29a Improves Ovarian Function of Mice with Primary Ovarian Insufficiency by Targeting HMG-Box Transcription Factor/Wnt/Beta-Catenin Signaling
Paper: Human Umbilical Cord Mesenchymal Stem Cell-Derived Extracellular Vesicles Carrying MicroRNA-29a Improves Ovarian Function of Mice with Primary Ovarian Insufficiency by Targeting HMG-Box Transcription Factor/Wnt/β-Catenin Signaling. Tian Gao, et al. Dis Markers. 2022;2022:5045873. PMC9277157, F8
Possible Homo sapiens genes, matched automatically to the figure's text: APC, HBP1, CTNNB1

Caption: The proposed mechanism of miR-29a-mediated cell proliferation through the Wnt/β-catenin pathway.
